Organism: Mus musculus
Source: Phospho.ELM

Substrates and sites (18):
- Ksr1 (kinase suppressor of ras 1): T260 ALHSFITPPTTPQLRRHAKLK; T274 RRHAKLKPPRTPPPPSRKVFQ; S443 PSSTTSSTPSSPAPFLTSSNP; PMID 9858547
- Nr5a1 (nuclear receptor subfamily 5, group A, member 1): S203 IKSEYPEPYASPPQQPGPPYS; PMID 10230405
- Ddit3 (DNA-damage inducible transcript 3): S78 GPTEVTRTSQSPRSPDSSQSS; PMID 8650547
- Cry1 (cryptochrome circadian regulator 1): S247 PRMNANSLLASPTGLSPYLRF; PMID 15298678
- Tnfrsf1a (tumor necrosis factor receptor superfamily, member 1a): T265 VKEEKAGKPLTPAPSPAFSPT; S269 KAGKPLTPAPSPAFSPTSGFN; S273 PLTPAPSPAFSPTSGFNPTLG; S299 FSSPVSSTPISPIFGPSNWHF; PMID 10702263
- Khdrbs1 (KH domain containing, RNA binding, signal transduction associated 1): S58 GGGPRGGARASPATQPPPLLP; T71 TQPPPLLPPSTPGPDATVVGS; T84 PDATVVGSAPTPLLPPSATAA; PMID 12478298
- Pla2g4a (phospholipase A2, group IVA (cytosolic, calcium-dependent)): S505 GLNLNTSYPLSPLRDFSSQDS; PMID 8381049
- Gata4 (GATA binding protein 4): S105 EGAAYTPPPVSPRFSFPGTTG; PMID 11585926
- Pgr (progesterone receptor): S294 EQDSPIAPGRSPLATTVVDFI; PMID 12529413
- Itpr1 (inositol 1,4,5-trisphosphate receptor 1): S436 DKEAFAIVPVSPAEVRDLDFA; S1765 SLTSFGNGPLSPGGPSKPGGG; PMID 16925983
- Sorbs3 (sorbin and SH3 domain containing 3): S594 LCDDGPQLPASPNPTTTAHLS; PMID 15184391
- Elk1 (ETS transcription factor ELK1): S384 PPSIHFWSTLSPIAPRSPAKL; S390 WSTLSPIAPRSPAKLSFQFPS; PMID 7889942
- Neurod1 (neurogenic differentiation 1): S162 ALSEILRSGKSPDLVSFVQTL; S259 YSAALEPFFESPLTDCTSPSF; S266 FFESPLTDCTSPSFDGPLSPP; S274 CTSPSFDGPLSPPLSINGNFS; PMID 12810726
- Ppp1r9b (protein phosphatase 1, regulatory subunit 9B): S15 EPRGPGGPLRSASPHRSAYEA; S205 ALDKLDADAVSPTVSQLSAVF; PMID 15728359
- Cry2 (cryptochrome circadian regulator 2): S265 PRMNANSLLASPTGLSPYLRF; PMID 15298678
- Ets2 (Ets proto-oncogene 2, transcription factor): T72 DSASCELPLLTPCSKAVMSQA; PMID 9710599
- Cebpb (CCAAT/enhancer binding protein beta): T188 STSSSSSPPGTPSPADAKAAP; PMID 15367685
- Smad4 (SMAD family member 4): T276 TWTGSRTAPYTPNLPHHQNGH; PMID 12801888

Kinase or kinase group: MAPK1 (mitogen-activated protein kinase 1)
